# ANAPC11
Organism: Homo sapiens
Identifier: Q9NYG5
Protein name: Anaphase-promoting complex subunit 11

Regulation collected from pathway and interaction resources:
1. ANAPC2 (Anaphase-promoting complex subunit 2) activates ANAPC11 [HINT, HPRD, Lit-BM-17, Wang; PMID 10230407, 11739784, 26083744, 27120157, 27259151, 27509861, 27522463, 31455778, 32307883, 33789095, 35271311, 37735619, 12956947, 24163370]
2. CDK1 (Cyclin-dependent kinase 1) activates ANAPC11 [ACSN, Wang; PMID 12124778, 15279786, 15917306, 17303408, 17660363, 18590585, 19652693, 7575488]
3. FBXO5 (F-box only protein 5) inhibits ANAPC11 [ACSN, HINT, SPIKE; PMID 15279786, 17303408, 17660363, 18590585, 7575488, 16921029, 26083744, 16439210]
4. ANAPC4 (Anaphase-promoting complex subunit 4) activates ANAPC11 [HINT, Wang; PMID 12956947, 26083744, 27120157, 32307883, 33789095, 35271311]
5. CDC14A (Dual specificity protein phosphatase CDC14A) inhibits ANAPC11 [ACSN, Wang; PMID 15279786, 17303408, 17660363, 18590585, 20144767, 7575488]
6. CDC20 (Cell division cycle protein 20 homolog) activates ANAPC11 [HINT, Lit-BM-17, SPIKE, Wang; PMID 27509861, 27522463, 18997788, 25241761, 26387737, 9734353]
7. UBE2D1 (Ubiquitin-conjugating enzyme E2 D1) activates ANAPC11 [HINT, Wang; PMID 19475398, 19826003, 20080579, 26329581, 32307883]
8. PLK1 (Serine/threonine-protein kinase PLK1) activates ANAPC11 [ACSN, Wang; PMID 18931676, 19270156, 19622404, 19686080]
9. CCNB1 (G2/mitotic-specific cyclin-B1) activates ANAPC11 [HINT, Wang; PMID 20080579, 23708605]
10. ANAPC10 (Anaphase-promoting complex subunit 10) activates ANAPC11 [HPRD, Wang; PMID 11739784]
11. BIRC6+RPS27A complex activates ANAPC11 [SIGNOR; PMID 34199813]
12. BIRC6+UBA52 complex activates ANAPC11 [SIGNOR; PMID 34199813]
13. BIRC6+UBB complex activates ANAPC11 [SIGNOR; PMID 34199813]
14. BIRC6+UBC complex activates ANAPC11 [SIGNOR; PMID 34199813]
15. CCNA2+CDK2 complex inhibits ANAPC11 [SPIKE; PMID 19364923]
16. CDC16 (Cell division cycle protein 16 homolog) activates ANAPC11 [HPRD, Wang; PMID 11739784]
17. CDH1 (Cadherin-1) activates ANAPC11 [SPIKE; PMID 9734353]
18. RPS27A+UBE2A complex activates ANAPC11 [SIGNOR; PMID 34199813]
19. RPS27A+UBE2B complex activates ANAPC11 [SIGNOR; PMID 34199813]
20. RPS27A+UBE2C complex activates ANAPC11 [SIGNOR; PMID 34199813]
21. RPS27A+UBE2D1 complex activates ANAPC11 [SIGNOR; PMID 34199813]
22. RPS27A+UBE2D2 complex activates ANAPC11 [SIGNOR; PMID 34199813]
23. RPS27A+UBE2D3 complex activates ANAPC11 [SIGNOR; PMID 34199813]
24. RPS27A+UBE2D4 complex activates ANAPC11 [SIGNOR; PMID 34199813]
25. RPS27A+UBE2E1 complex activates ANAPC11 [SIGNOR; PMID 34199813]
26. RPS27A+UBE2E2 complex activates ANAPC11 [SIGNOR; PMID 34199813]
27. RPS27A+UBE2E3 complex activates ANAPC11 [SIGNOR; PMID 34199813]
28. RPS27A+UBE2G1 complex activates ANAPC11 [SIGNOR; PMID 34199813]
29. RPS27A+UBE2G2 complex activates ANAPC11 [SIGNOR; PMID 34199813]
30. RPS27A+UBE2H complex activates ANAPC11 [SIGNOR; PMID 34199813]
31. RPS27A+UBE2I complex activates ANAPC11 [SIGNOR; PMID 34199813]
32. RPS27A+UBE2J1 complex activates ANAPC11 [SIGNOR; PMID 34199813]
33. RPS27A+UBE2J2 complex activates ANAPC11 [SIGNOR; PMID 34199813]
34. RPS27A+UBE2K complex activates ANAPC11 [SIGNOR; PMID 34199813]
35. RPS27A+UBE2L3 complex activates ANAPC11 [SIGNOR; PMID 34199813]
36. RPS27A+UBE2L5 complex activates ANAPC11 [SIGNOR; PMID 34199813]
37. RPS27A+UBE2L6 complex activates ANAPC11 [SIGNOR; PMID 34199813]
38. RPS27A+UBE2M complex activates ANAPC11 [SIGNOR; PMID 34199813]
39. RPS27A+UBE2N complex activates ANAPC11 [SIGNOR; PMID 34199813]
40. RPS27A+UBE2NL complex activates ANAPC11 [SIGNOR; PMID 34199813]
41. RPS27A+UBE2Q1 complex activates ANAPC11 [SIGNOR; PMID 34199813]
42. RPS27A+UBE2Q2 complex activates ANAPC11 [SIGNOR; PMID 34199813]
43. RPS27A+UBE2R2 complex activates ANAPC11 [SIGNOR; PMID 34199813]
44. RPS27A+UBE2S complex activates ANAPC11 [SIGNOR; PMID 34199813]
45. RPS27A+UBE2T complex activates ANAPC11 [SIGNOR; PMID 34199813]
46. RPS27A+UBE2U complex activates ANAPC11 [SIGNOR; PMID 34199813]
47. RPS27A+UBE2V1 complex activates ANAPC11 [SIGNOR; PMID 34199813]
48. RPS27A+UBE2V2 complex activates ANAPC11 [SIGNOR; PMID 34199813]
49. RPS27A+UBE2W complex activates ANAPC11 [SIGNOR; PMID 34199813]
50. RPS27A+UBE2Z complex activates ANAPC11 [SIGNOR; PMID 34199813]
51. UBA52+UBE2A complex activates ANAPC11 [SIGNOR; PMID 34199813]
52. UBA52+UBE2B complex activates ANAPC11 [SIGNOR; PMID 34199813]
53. UBA52+UBE2C complex activates ANAPC11 [SIGNOR; PMID 34199813]
54. UBA52+UBE2D1 complex activates ANAPC11 [SIGNOR; PMID 34199813]
55. UBA52+UBE2D2 complex activates ANAPC11 [SIGNOR; PMID 34199813]
56. UBA52+UBE2D3 complex activates ANAPC11 [SIGNOR; PMID 34199813]
57. UBA52+UBE2D4 complex activates ANAPC11 [SIGNOR; PMID 34199813]
58. UBA52+UBE2E1 complex activates ANAPC11 [SIGNOR; PMID 34199813]
59. UBA52+UBE2E2 complex activates ANAPC11 [SIGNOR; PMID 34199813]
60. UBA52+UBE2E3 complex activates ANAPC11 [SIGNOR; PMID 34199813]
61. UBA52+UBE2G1 complex activates ANAPC11 [SIGNOR; PMID 34199813]
62. UBA52+UBE2G2 complex activates ANAPC11 [SIGNOR; PMID 34199813]
63. UBA52+UBE2H complex activates ANAPC11 [SIGNOR; PMID 34199813]
64. UBA52+UBE2I complex activates ANAPC11 [SIGNOR; PMID 34199813]
65. UBA52+UBE2J1 complex activates ANAPC11 [SIGNOR; PMID 34199813]
66. UBA52+UBE2J2 complex activates ANAPC11 [SIGNOR; PMID 34199813]
67. UBA52+UBE2K complex activates ANAPC11 [SIGNOR; PMID 34199813]
68. UBA52+UBE2L3 complex activates ANAPC11 [SIGNOR; PMID 34199813]
69. UBA52+UBE2L5 complex activates ANAPC11 [SIGNOR; PMID 34199813]
70. UBA52+UBE2L6 complex activates ANAPC11 [SIGNOR; PMID 34199813]
71. UBA52+UBE2M complex activates ANAPC11 [SIGNOR; PMID 34199813]
72. UBA52+UBE2N complex activates ANAPC11 [SIGNOR; PMID 34199813]
73. UBA52+UBE2NL complex activates ANAPC11 [SIGNOR; PMID 34199813]
74. UBA52+UBE2Q1 complex activates ANAPC11 [SIGNOR; PMID 34199813]
75. UBA52+UBE2Q2 complex activates ANAPC11 [SIGNOR; PMID 34199813]
76. UBA52+UBE2R2 complex activates ANAPC11 [SIGNOR; PMID 34199813]
77. UBA52+UBE2S complex activates ANAPC11 [SIGNOR; PMID 34199813]
78. UBA52+UBE2T complex activates ANAPC11 [SIGNOR; PMID 34199813]
79. UBA52+UBE2U complex activates ANAPC11 [SIGNOR; PMID 34199813]
80. UBA52+UBE2V1 complex activates ANAPC11 [SIGNOR; PMID 34199813]
81. UBA52+UBE2V2 complex activates ANAPC11 [SIGNOR; PMID 34199813]
82. UBA52+UBE2W complex activates ANAPC11 [SIGNOR; PMID 34199813]
83. UBA52+UBE2Z complex activates ANAPC11 [SIGNOR; PMID 34199813]
84. UBB+UBE2A complex activates ANAPC11 [SIGNOR; PMID 34199813]
85. UBB+UBE2B complex activates ANAPC11 [SIGNOR; PMID 34199813]
86. UBB+UBE2C complex activates ANAPC11 [SIGNOR; PMID 34199813]
87. UBB+UBE2D1 complex activates ANAPC11 [SIGNOR; PMID 34199813]
88. UBB+UBE2D2 complex activates ANAPC11 [SIGNOR; PMID 34199813]
89. UBB+UBE2D3 complex activates ANAPC11 [SIGNOR; PMID 34199813]
90. UBB+UBE2D4 complex activates ANAPC11 [SIGNOR; PMID 34199813]
91. UBB+UBE2E1 complex activates ANAPC11 [SIGNOR; PMID 34199813]
92. UBB+UBE2E2 complex activates ANAPC11 [SIGNOR; PMID 34199813]
93. UBB+UBE2E3 complex activates ANAPC11 [SIGNOR; PMID 34199813]
94. UBB+UBE2G1 complex activates ANAPC11 [SIGNOR; PMID 34199813]
95. UBB+UBE2G2 complex activates ANAPC11 [SIGNOR; PMID 34199813]
96. UBB+UBE2H complex activates ANAPC11 [SIGNOR; PMID 34199813]
97. UBB+UBE2I complex activates ANAPC11 [SIGNOR; PMID 34199813]
98. UBB+UBE2J1 complex activates ANAPC11 [SIGNOR; PMID 34199813]
99. UBB+UBE2J2 complex activates ANAPC11 [SIGNOR; PMID 34199813]
100. UBB+UBE2K complex activates ANAPC11 [SIGNOR; PMID 34199813]
101. UBB+UBE2L3 complex activates ANAPC11 [SIGNOR; PMID 34199813]
102. UBB+UBE2L5 complex activates ANAPC11 [SIGNOR; PMID 34199813]
103. UBB+UBE2L6 complex activates ANAPC11 [SIGNOR; PMID 34199813]
104. UBB+UBE2M complex activates ANAPC11 [SIGNOR; PMID 34199813]
105. UBB+UBE2N complex activates ANAPC11 [SIGNOR; PMID 34199813]
106. UBB+UBE2NL complex activates ANAPC11 [SIGNOR; PMID 34199813]
107. UBB+UBE2Q1 complex activates ANAPC11 [SIGNOR; PMID 34199813]
108. UBB+UBE2Q2 complex activates ANAPC11 [SIGNOR; PMID 34199813]
109. UBB+UBE2R2 complex activates ANAPC11 [SIGNOR; PMID 34199813]
110. UBB+UBE2S complex activates ANAPC11 [SIGNOR; PMID 34199813]
111. UBB+UBE2T complex activates ANAPC11 [SIGNOR; PMID 34199813]
112. UBB+UBE2U complex activates ANAPC11 [SIGNOR; PMID 34199813]
113. UBB+UBE2V1 complex activates ANAPC11 [SIGNOR; PMID 34199813]
114. UBB+UBE2V2 complex activates ANAPC11 [SIGNOR; PMID 34199813]
115. UBB+UBE2W complex activates ANAPC11 [SIGNOR; PMID 34199813]
116. UBB+UBE2Z complex activates ANAPC11 [SIGNOR; PMID 34199813]
117. UBC+UBE2A complex activates ANAPC11 [SIGNOR; PMID 34199813]
118. UBC+UBE2B complex activates ANAPC11 [SIGNOR; PMID 34199813]
119. UBC+UBE2C complex activates ANAPC11 [SIGNOR; PMID 34199813]
120. UBC+UBE2D1 complex activates ANAPC11 [SIGNOR; PMID 34199813]
121. UBC+UBE2D2 complex activates ANAPC11 [SIGNOR; PMID 34199813]
122. UBC+UBE2D3 complex activates ANAPC11 [SIGNOR; PMID 34199813]
123. UBC+UBE2D4 complex activates ANAPC11 [SIGNOR; PMID 34199813]
124. UBC+UBE2E1 complex activates ANAPC11 [SIGNOR; PMID 34199813]
125. UBC+UBE2E2 complex activates ANAPC11 [SIGNOR; PMID 34199813]
126. UBC+UBE2E3 complex activates ANAPC11 [SIGNOR; PMID 34199813]
127. UBC+UBE2G1 complex activates ANAPC11 [SIGNOR; PMID 34199813]
128. UBC+UBE2G2 complex activates ANAPC11 [SIGNOR; PMID 34199813]
129. UBC+UBE2H complex activates ANAPC11 [SIGNOR; PMID 34199813]
130. UBC+UBE2I complex activates ANAPC11 [SIGNOR; PMID 34199813]
131. UBC+UBE2J1 complex activates ANAPC11 [SIGNOR; PMID 34199813]
132. UBC+UBE2J2 complex activates ANAPC11 [SIGNOR; PMID 34199813]
133. UBC+UBE2K complex activates ANAPC11 [SIGNOR; PMID 34199813]
134. UBC+UBE2L3 complex activates ANAPC11 [SIGNOR; PMID 34199813]
135. UBC+UBE2L5 complex activates ANAPC11 [SIGNOR; PMID 34199813]
136. UBC+UBE2L6 complex activates ANAPC11 [SIGNOR; PMID 34199813]
137. UBC+UBE2M complex activates ANAPC11 [SIGNOR; PMID 34199813]
138. UBC+UBE2N complex activates ANAPC11 [SIGNOR; PMID 34199813]
139. UBC+UBE2NL complex activates ANAPC11 [SIGNOR; PMID 34199813]
140. UBC+UBE2Q1 complex activates ANAPC11 [SIGNOR; PMID 34199813]
141. UBC+UBE2Q2 complex activates ANAPC11 [SIGNOR; PMID 34199813]
142. UBC+UBE2R2 complex activates ANAPC11 [SIGNOR; PMID 34199813]
143. UBC+UBE2S complex activates ANAPC11 [SIGNOR; PMID 34199813]
144. UBC+UBE2T complex activates ANAPC11 [SIGNOR; PMID 34199813]
145. UBC+UBE2U complex activates ANAPC11 [SIGNOR; PMID 34199813]
146. UBC+UBE2V1 complex activates ANAPC11 [SIGNOR; PMID 34199813]
147. UBC+UBE2V2 complex activates ANAPC11 [SIGNOR; PMID 34199813]
148. UBC+UBE2W complex activates ANAPC11 [SIGNOR; PMID 34199813]
149. UBC+UBE2Z complex activates ANAPC11 [SIGNOR; PMID 34199813]
150. Signalling regulators without a cited paper, each activates ANAPC11: ADRM1, ANAPC1, ANAPC13, ANAPC5, ANAPC7, CDC14B, CDC23, CDC26, CDC27, CHP1, CHP2, FZR1, HSPB1, IDE, PAAF1, POMP, PPP3CA, PPP3CB, PPP3CC, PPP3R1, PPP3R2, PSMA1, PSMA2, PSMA3, PSMA4, PSMA5, PSMA6, PSMA7, PSMA8, PSMB1, PSMB10, PSMB11, PSMB2, PSMB3, PSMB4, PSMB5, PSMB6, PSMB7, PSMB8, PSMB9, PSMC1, PSMC2, PSMC3, PSMC4, PSMC5, PSMC6, PSMD1, PSMD10, PSMD11, PSMD12, PSMD13, PSMD14, PSMD2, PSMD3, PSMD4, PSMD5, PSMD6, PSMD7, PSMD8, PSMD9, PSME1, PSME2, PSME3, PSME4, PSMF1, RAD23B, SEM1, SLC10A2, TRIP12, UBE2E1, UBE3A, UBE3C, UBQLN1, UBR1, UBXN1, UCHL5 [Wang]
151. Signalling regulators without a cited paper, each inhibits ANAPC11: BUB1B, BUB3, CCNE1, CCNE2, CDK2, MAD2L1, MAD2L2 [Wang]
152. Binding partners, no direction known: ANAPC11 [HINT, HPRD; PMID 10922056, 11739784, 25306923]; UBC [HINT, Lit-BM-17; PMID 19475398, 25306923, 27259151]; UBE2D2 [BioGRID, HINT; PMID 15256223, 11739784, 12956947, 16365295, 19826003, 20383333, 24930963, 25161877, 25306923, 25825779, 34942047]; UBE2K [BioGRID, HINT; PMID 17632060, 18662541, 24930963]; UBE2S [HINT, Wang; PMID 20080579, 21700221, 22529100, 23288039, 23708001, 23708605, 23972993, 25043029, 25306918, 25306923, 25490258, 25825779, 25859049, 26811472, 27114510, 27120157, 27259151, 27522463, 27601667, 29517484, 32076268, 32152539, 32307883, 32393902, 33082289, 33306668, 34942047, 34942119, 35634770]

Intercellular roles and location: intracellular